EC 2.7.1.177: L-threonine kinase

Class: Transferases (EC 2.-.-.-) > Transferring phosphorus-containing groups (EC 2.7.-.-) > Phosphotransferases with an alcohol group as acceptor (EC 2.7.1.-)
Reaction catalysed:
- L-threonine + ATP = O-phospho-L-threonine + ADP + H(+)
Rhea reactions: L-threonine + ATP = O-phospho-L-threonine + ADP + H(+) (RHEA:33707)
Comments:
- The enzyme is involved in the de novo synthesis of adenosylcobalamin.
- It is specific for ATP and free L-threonine.
- In the bacterium Salmonella enterica the activity with CTP, GTP, or UTP is 6, 11, and 3% of the activity with ATP.
Pathways recorded on its proteins:
- Cofactor biosynthesis; adenosylcobalamin biosynthesis (2)
- Polyol metabolism; 1,2-propanediol degradation (2)

Swiss-Prot proteins (2 in 2 organisms):
- Citrobacter freundii: pduX (B1VB82)
- Salmonella typhimurium (strain LT2 / SGSC1412 / ATCC 700720): pduX (Q9XDM4)
